Reaction: (3R)-all-trans-3-hydroxyretinal + apo-8',15'-apo-Carotenedial = (3R)-3-hydroxy-8'-apo-beta-carotenol + O2
Not balanced or not checked.
Compounds:
- (3R)-all-trans-3-hydroxyretinal (MNXM163625; chebi:52228), C20H28O2, charge 0, SMILES CC1=C(/C=C/C(C)=C/C=C/C(C)=C/C=O)C(C)(C)C[C@H](O)C1
- apo-8',15'-apo-Carotenedial (MNXM163753; sabiorkM:28480)
- (3R)-3-hydroxy-8'-apo-beta-carotenol (MNXM733842; chebi:39930), C30H42O2, charge 0, SMILES CC1=C(/C=C/C(C)=C/C=C/C(C)=C/C=C/C=C(C)/C=C/C=C(\C)CO)C(C)(C)C[C@H](O)C1
- O2 (MNXM735438; chebi:15379), O2, charge 0, SMILES O=O

The same reaction in each source database:
- SABIO-RK: O2 + (3R)-3-Hydroxy-8'-apo-beta-carotenol = apo-8',15'-apo-Carotenedial + (3R)-3-Hydroxyretinal

Names: all-trans-8'-apo-beta-carotenal 15,15'-oxygenase
EC numbers: 1.13.11.75 (all-trans-8'-apo-beta-carotenal 15,15'-oxygenase)
Source identifiers: SABIO-RK 13175
MetaNetX MNXR131813
